GGNBP1
Organism: Homo sapiens
Identifier: Q5YKI7
Protein name: Putative gametogenetin-binding protein 1

Regulation collected from pathway and interaction resources:
1. FOXP3 (Forkhead box protein P3) regulates transcription of GGNBP1 [HTRIdb; PMID 20554955]

Intercellular roles and location: intracellular